L-valine biosynthesis in Streptomyces coelicolor (strain ATCC BAA-471 / A3(2) / M145)

Class: Amino-acid biosynthesis

Sub-pathway: L-valine from pyruvate
Step 2 of 4: Ketol-acid reductoisomerase (NADP(+)) 1, gene ilvC1 (SCO5514), UniProt Q9Z565, EC 1.1.1.86
  (2R)-2,3-dihydroxy-3-methylbutanoate + NADP(+) = (2S)-2-acetolactate + NADPH + H(+) [RHEA:22068]
  (2R,3R)-2,3-dihydroxy-3-methylpentanoate + NADP(+) = (S)-2-ethyl-2-hydroxy-3-oxobutanoate + NADPH + H(+) [RHEA:13493]
  Cofactors: Mg(2+)
  Evidence for the pathway: by sequence model
Step 2 of 4: Ketol-acid reductoisomerase (NADP(+)) 2, gene ilvC2 (SCO7154), UniProt Q9FBT8, EC 1.1.1.86
  (2R)-2,3-dihydroxy-3-methylbutanoate + NADP(+) = (2S)-2-acetolactate + NADPH + H(+) [RHEA:22068]
  (2R,3R)-2,3-dihydroxy-3-methylpentanoate + NADP(+) = (S)-2-ethyl-2-hydroxy-3-oxobutanoate + NADPH + H(+) [RHEA:13493]
  Cofactors: Mg(2+)
  Function: Involved in the biosynthesis of branched-chain amino acids (BCAA). Catalyzes an alkyl-migration followed by a ketol-acid reduction of (S)-2-acetolactate (S2AL) to yield (R)-2,3-dihydroxy-isovalerate. In the isomerase reaction, S2AL is rearranged via a Mg-dependent methyl migration to produce 3-hydroxy-3-methyl-2-ketobutyrate (HMKB). In the reductase reaction, this 2-ketoacid undergoes a metal-dependent reduction by NADPH to yield (R)-2,3-dihydroxy-isovalerate.
  Evidence for the pathway: by sequence model
Step 3 of 4: Dihydroxy-acid dehydratase, gene ilvD (SCO3345), UniProt O69198, EC 4.2.1.9
  (2R)-2,3-dihydroxy-3-methylbutanoate => 3-methyl-2-oxobutanoate + H2O [RHEA:24809]
  (2R,3R)-2,3-dihydroxy-3-methylpentanoate => (S)-3-methyl-2-oxopentanoate + H2O [RHEA:27694]
  Cofactors: [2Fe-2S] cluster, Mg(2+)
  Function: Functions in the biosynthesis of branched-chain amino acids. Catalyzes the dehydration of (2R,3R)-2,3-dihydroxy-3-methylpentanoate (2,3-dihydroxy-3-methylvalerate) into 2-oxo-3-methylpentanoate (2-oxo-3-methylvalerate) and of (2R)-2,3-dihydroxy-3-methylbutanoate (2,3-dihydroxyisovalerate) into 2-oxo-3-methylbutanoate (2-oxoisovalerate), the penultimate precursor to L-isoleucine and L-valine, respectively.
  Evidence for the pathway: by sequence model
Step 4 of 4: Probable branched-chain-amino-acid aminotransferase, gene ilvE (SCO5523), UniProt O86505, EC 2.6.1.42
  L-leucine + 2-oxoglutarate = 4-methyl-2-oxopentanoate + L-glutamate [RHEA:18321]
  L-isoleucine + 2-oxoglutarate = (S)-3-methyl-2-oxopentanoate + L-glutamate [RHEA:24801]
  L-valine + 2-oxoglutarate = 3-methyl-2-oxobutanoate + L-glutamate [RHEA:24813]
  Cofactors: pyridoxal 5'-phosphate
